Organism: Methanoculleus marisnigri (strain ATCC 35101 / DSM 1498 / JR1)

Sub-pathway: UDP from UMP (UMPK route)
Step 1 of 1: Uridylate kinase, gene pyrH (Memar_1036), UniProt A3CUB9, EC 2.7.4.22
  UMP + ATP = UDP + ADP [RHEA:24400]
  Regulation: Inhibited by UTP.
  Location: Cytoplasm
  Evidence for the pathway: by sequence model

Sub-pathway: CTP from UDP
Step 2 of 2: CTP synthase, gene pyrG (Memar_1899), UniProt A3CWS5, EC 6.3.4.2
  UTP + L-glutamine + ATP + H2O = CTP + L-glutamate + ADP + phosphate + 2 H(+) [RHEA:26426]
  L-glutamine + H2O = L-glutamate + NH4(+) [RHEA:15889]
  UTP + NH4(+) + ATP = CTP + ADP + phosphate + 2 H(+) [RHEA:16597]
  Regulation: Allosterically activated by GTP, when glutamine is the substrate; GTP has no effect on the reaction when ammonia is the substrate. The allosteric effector GTP functions by stabilizing the protein conformation that binds the tetrahedral intermediate(s) formed during glutamine hydrolysis. Inhibited by the product CTP, via allosteric rather than competitive inhibition.
  Function: Catalyzes the ATP-dependent amination of UTP to CTP with either L-glutamine or ammonia as the source of nitrogen. Regulates intracellular CTP levels through interactions with the four ribonucleotide triphosphates.
  Evidence for the pathway: by sequence model

Pathway: CTP biosynthesis via de novo pathway (pyrimidine metabolism) in Methanoculleus marisnigri (strain ATCC 35101 / DSM 1498 / JR1).
